Regulator: SMYD5 (SMYD family member 5)
Species: Homo sapiens
Database: CollecTRI2
Regulator class: candidate transcription cofactor
Content: signed links from curated resources and from text mining of abstracts (ExTRI2); counts in brackets are statements of an increase or a decrease

Activated targets (1):
- MDK (midkine): ExTRI2; PMID 12771916, 7559083, 17493173, 12175547
